# urease accessory protein
KEGG ortholog K03188
Symbol: ureF

Functional classification:
- KEGG Orthology (KO) > Not Included in Pathway or Brite > Unclassified: genetic information processing > Protein processing

Genes in model organisms:
- Arabidopsis thaliana (thale cress): UREF
- Schizosaccharomyces pombe (fission yeast): ure6
- Oryza sativa japonica (Japanese rice): AtUREF
- Mycobacterium tuberculosis H37Rv: ureF
- Pseudomonas aeruginosa PAO1: ureF
- Synechocystis sp. PCC 6803: ureF

Cross-references:
- COG: COG0830

References:
- Kim JK et al. The UreEF fusion protein provides a soluble and functional form of the UreF urease accessory protein. J Bacteriol 188:8413-20 (2006) doi:10.1128/JB.01265-06
